Adipokines
Rostock disease maps (immune cells, liver, lysosome). Organism: Homo sapiens.

Reactions and influences:
- GLP1 activates GLP1R [white adipocyte] (PMID 36740049)
- GLP1R [white adipocyte] inhibits macrophages recruitment (PMID 36740049)
- cytokines (CCL2:TNF:IL6) {family} [white adipocyte] => cytokines (CCL2:TNF:IL6) {family} (transport; inhibited by GLP1R [white adipocyte]; catalysed by adipocyte inflammation [white adipocyte]; PMID 36740049)
- GLP1R [white adipocyte] inhibits Insulin resistance [white adipocyte] (PMID 36740049)
- INS activates INSR [white adipocyte] (PMID 36740049)
- INSR [white adipocyte] inhibits PNPLA2 [white adipocyte] (PMID 36740049)
- INSR [white adipocyte] inhibits LIPE [white adipocyte] (PMID 36740049)
- Glucose => Glucose [white adipocyte] (transport; catalysed by INSR [white adipocyte], FGF21; PMID 36740049)
- PNPLA2 [white adipocyte] activates lipolysis [white adipocyte] (PMID 36740049)
- TAG [white adipocyte] => glycerol-3-phosphate [white adipocyte] + fatty acids [white adipocyte] (dissociation; catalysed by lipolysis [white adipocyte]; PMID 36740049)
- fatty acids [white adipocyte] => fatty acids (transport; catalysed by ADRB3 [white adipocyte]; PMID 36740049)
- fatty acids [white adipocyte] + glycerol-3-phosphate [white adipocyte] => TAG [white adipocyte] (association; catalysed by lipogenesis [white adipocyte], PNPLA3 [white adipocyte]; PMID 36740049)
- fatty acids => fatty acids [white adipocyte] (transport; catalysed by PPARG [white adipocyte]; PMID 36740049)
- fatty acids activates PPAR [Hepatocyte] (PMID 36740049)
- PPAR [Hepatocyte] activates beta oxidation regulation [Hepatocyte] (PMID 36740049)
- TAG [white adipocyte] activates LEP [white adipocyte]
- TAG [white adipocyte] activates adipocyte expansion [white adipocyte] (tags:probabilistic)
- LEP [white adipocyte] => LEP (transport; PMID 36740049)
- TGFB1 gene [Kupffer cell nucleus] => TGFB1 [Kupffer cell nucleus] (transcription; catalysed by LEP; PMID 36740049)
- LEP activates LEPR [Hepatocyte]
- TGFB1 [Kupffer cell nucleus] => TGFB1 (transport)
- LEPR [Hepatocyte] activates hyperleptinemia [Hepatocyte]
- hyperleptinemia [Hepatocyte] activates lipogenesis [Hepatocyte] (tags:probabilistic; PMID 36740049)
- adipocyte expansion [white adipocyte] activates hypertrophy [white adipocyte]
- adipocyte expansion [white adipocyte] activates hyperplasia [white adipocyte]
- hypertrophy [white adipocyte] activates adipocyte inflammation [white adipocyte] (PMID 36740049)
- hypertrophy [white adipocyte] activates hypoxia [white adipocyte] (PMID 36740049)
- adipocyte inflammation [white adipocyte] activates lipolysis [white adipocyte]
- adipocyte inflammation [white adipocyte] may activate SPARCL1 [white adipocyte]
- adipocyte inflammation [white adipocyte] activates lipogenesis [white adipocyte] (PMID 36740049)
- SPARCL1 [white adipocyte] => SPARCL1 (transport)
- SPARCL1 activates TLR4 [Hepatocyte] (PMID 36740049)
- TLR4 [Hepatocyte] activates CCL2 [Hepatocyte] (PMID 36740049)
- CCL2 [Hepatocyte] => CCL2 (transport)
- glycerol-3-phosphate [white adipocyte] => glycerol-3-phosphat (transport; PMID 36740049)
- LIPE [white adipocyte] activates lipolysis [white adipocyte] (PMID 36740049)
- Glucose [white adipocyte] => glycerol-3-phosphate [white adipocyte]
- Glucose => Glucose [Hepatocyte] (transport; catalysed by FGFR (FGFR1c:FGFR2c:FGFR3c) {family} [Hepatocyte]; PMID 36740049)
- PNPLA3 [white adipocyte] inhibits PNPLA2 [white adipocyte] (PMID 36611868)
- aglistatin [white adipocyte] inhibits PNPLA2 [white adipocyte]
- CCL2 activates macrophages recruitment (PMID 36740049)
- CCL2 activates Insulin resistance (PMID 36740049)
- CCL2 activates monocytes recruitment (PMID 36740049)
- ADIPOQ [white adipocyte] => ADIPOQ (transport; PMID 36740049)
- ADIPOQ activates ADIPOR (ADIPOR1:ADIPOR2) {family} [Hepatocyte] (PMID 36740049)
- ADIPOQ => ADIPOQ [Hepatocyte] (transport; PMID 36740049)
- ADIPOR (ADIPOR1:ADIPOR2) {family} [Hepatocyte] activates beta oxidation regulation [Hepatocyte] (PMID 36740049)
- ADIPOR (ADIPOR1:ADIPOR2) {family} [Hepatocyte] inhibits lipogenesis [Hepatocyte] (PMID 36740049)
- ADIPOR (ADIPOR1:ADIPOR2) {family} [Hepatocyte] inhibits CCL2 [Hepatocyte]
- ADIPOR (ADIPOR1:ADIPOR2) {family} [Hepatocyte] inhibits insulin resistance [Hepatocyte]
- ADIPOQ [Hepatocyte] inhibits ceramide [Hepatocyte] (PMID 36740049)
- ceramide [Hepatocyte] activates insulin resistance [Hepatocyte] (PMID 36740049)
- ceramide [Hepatocyte] activates metabolic stress [Hepatocyte]
- FABP4 [white adipocyte] activates lipolysis [white adipocyte] (PMID 31845180)
- FABP4 [white adipocyte] activates adipocyte inflammation [white adipocyte] (PMID 31845180)
- FABP4 [white adipocyte] inhibits PPARG [white adipocyte] (PMID 31845180)
- PPARG [white adipocyte] inhibits macrophages recruitment (PMID 36740049)
- PPARG [white adipocyte] activates lipogenesis [white adipocyte]
- PPARG [white adipocyte] inhibits Insulin resistance [white adipocyte]
- LRG1 [white adipocyte] => LRG1 (transport; PMID 36740049)
- LRG1 => LRG1 [Hepatocyte] (transport; PMID 36740049)
- LRG1 inhibits INSR [Hepatocyte] (PMID 36740049)
- LRG1 [Hepatocyte] activates lipogenesis [Hepatocyte] (PMID 36740049)
- LRG1 [Hepatocyte] may activate insulin resistance [Hepatocyte] (PMID 36740049)
- LRG1 [Hepatocyte] inhibits beta oxidation regulation [Hepatocyte] (PMID 36740049)
- IL1B gene [Kupffer cell nucleus] => IL1B [Kupffer cell nucleus] (transcription; inhibited by MaR2; PMID 36740049)
- TNFA gene [Kupffer cell nucleus] => TNF [Kupffer cell nucleus] (transcription; inhibited by MaR2; PMID 36740049)
- CL316243 activates ADRB3 [white adipocyte] (PMID 36740049)
- PPARG [Hepatocyte] inhibits insulin resistance [Hepatocyte] (PMID 37987033)
- batokines (NRG4:FGF21:CXCL14) {family} [brown adiocyte] => batokines (NRG4:FGF21:CXCL14) {family} (transport; PMID 34997461)
- FGF21 [Hepatocyte] => FGF21 (transport; catalysed by starvation, oxidative stress; PMID 35413740)
- FGF21 inhibits lipolysis [white adipocyte] (PMID 36740049)
- FGF21 inhibits Insulin resistance [white adipocyte] (PMID 35413740)
- FGF21 activates FGFR (FGFR1c:FGFR2c:FGFR3c) {family} [Hepatocyte] (PMID 36740049)
- FGFR (FGFR1c:FGFR2c:FGFR3c) {family} [Hepatocyte] inhibits metabolic stress [Hepatocyte] (PMID 35413740)
- FGFR (FGFR1c:FGFR2c:FGFR3c) {family} [Hepatocyte] activates beta oxidation regulation [Hepatocyte] (PMID 35413740)
- NRG4 activates angiogenesis (PMID 36740049)
- NRG4 activates ERBB (ERBB3:ERBB4) {family} [Hepatocyte] (PMID 36740049)
- ERBB (ERBB3:ERBB4) {family} [Hepatocyte] inhibits lipogenesis [Hepatocyte] (PMID 36740049)
- ERBB (ERBB3:ERBB4) {family} [Hepatocyte] activates beta oxidation regulation [Hepatocyte] (PMID 36740049)
- ADRB3 [brown adiocyte] activates MaR2 [brown adiocyte]
- MaR2 [brown adiocyte] => MaR2 (transport; PMID 36740049)
- MaR2 activates TREM2-pos. macropahges (PMID 36740049)
- TREM2-pos. macropahges activates anti-inflammatory (PMID 36740049)
- TAG [Hepatocyte] => diacylglycerol [Hepatocyte] + ceramide [Hepatocyte] (dissociation; catalysed by lipid accumulation [Hepatocyte]; tags:probabilistic; PMID 36740049)
- TAG [Hepatocyte] activates lipid accumulation [Hepatocyte]
- diacylglycerol [Hepatocyte] activates insulin resistance [Hepatocyte] (PMID 36740049)
- diacylglycerol [Hepatocyte] activates metabolic stress [Hepatocyte]
- LEP gene [Hepatocyte nucleus] => LEP mRNA [Hepatocyte nucleus] (transcription; catalysed by stellate cell activation [Hepatic Stellate cell])
- LEP mRNA [Hepatocyte nucleus] => LEP [Hepatocyte] (translation)
- LEP [Hepatocyte] => LEP (transport)

Genes: NRG4, CCL2, ADIPOR1, ADIPOR2, TNF, IL6, ERBB3, ERBB4, FGF21, CXCL14, PNPLA2, LIPE, INS, INSR, PPARA, ADRB3, TLR4, SPARCL1, IL1B, TGFB1, LRG1, LEP, GLP1R, PPARG, ADIPOQ, LEPR, PNPLA3, FABP4

Small molecules and drugs: Glucose, diacylglycerol, ceramide, fatty acids, CL316243, aglistatin, glycerol-3-phosphate, TAG, glycerol-3-phosphat, MaR2

Outcomes and processes: lipogenesis, hypertrophy, adipocyte expansion, beta oxidation regulation, hyperleptinemia, insulin resistance, metabolic stress, lipid accumulation, stellate cell activation, oxidative stress, starvation, angiogenesis, TREM2-pos. macropahges, monocytes recruitment, macrophages recruitment, Insulin resistance, adipocyte inflammation, hypoxia, hyperplasia, lipolysis, anti-inflammatory